MNXR184543: reaction in the MetaNetX namespace

Reaction: UDP = UDP-alpha-D-xylose + Rbo5P-Rbo5P-GalNAc-GlucNAc-Man6P-R
Not balanced or not checked.
Compounds:
- UDP (MNXM1102128; chebi:58223), C9H11N2O12P2, charge -3, SMILES O=C1C=CN([C@@H]2O[C@H](COP(=O)([O-])OP(=O)([O-])[O-])[C@@H](O)[C@H]2O)C(=O)N1
- UDP-alpha-D-xylose (MNXM1363954; chebi:57632), C14H20N2O16P2, charge -2, SMILES O=C1C=CN([C@@H]2O[C@H](COP(=O)([O-])OP(=O)([O-])O[C@H]3OC[C@@H](O)[C@H](O)[C@H]3O)[C@@H](O)[C@H]2O)C(=O)N1
- Rbo5P-Rbo5P-GalNAc-GlucNAc-Man6P-R (MNXM744172; seedM:cpd36126), C35H60N3O34P3*3, charge -3, SMILES [*][NH2+][C@H](C([*])=O)[C@H]([*])O[C@H]1O[C@H](COP(=O)([O-])[O-])[C@@H](O[C@@H]2O[C@H](CO)[C@@H](O)[C@H](O[C@@H]3O[C@H](CO)[C@H](O)[C@H](OP(=O)([O-])OC[C@@H](O)[C@@H](O)[C@@H](O)COP(=O)([O-])OC[C@@H](O)[C@@H](O)[C@@H](O)CO)[C@H]3NC(C)=O)[C@H]2NC(C)=O)[C@H](O)[C@@H]1O
EC numbers: 2.4.2.v

The same reaction in each source database:
- ModelSEED rxn42323: UDP-xylose + Rbo5P-Rbo5P-GalNAc-GlucNAc-Man6P-R = UDP + H+
